Candidate Homo sapiens genes, from OCR of the figure and alias matching: TGFB1, TGFB2, TGFB3, CD8A, CD8B, PDCD1, RPL17

Caption: TGF-β signaling pathway drives immune cell exclusion. (A) Active TGF-β signaling pathway drives immune cell exclusion. (B) Inactive TGF-β signaling pathway drives a T cell-inflamed tumor phenotype (adapted from “Cold vs. Hot tumors”, by BioRender.com (2021). Retrieved from https://app.biorender.com/biorender-templates, accessed on 14 October 2021).
Paper: Advances in Immunotherapy and the TGF-β Resistance Pathway in Metastatic Bladder Cancer. David J. Benjamin, et al. Cancers (Basel). 2021 Nov;13(22):5724. PMC8616345, F3
Pathway figure: Advances in Immunotherapy and the TGFB Resistance Pathway in Metastatic Bladder Cancer
